One subsystem of iEC1349_Crooks, a genome-scale metabolic model of Escherichia coli ATCC 8739: 2 reactions and 4 genes.
The model file names no subsystems; reactions are grouped by the subsystem or pathway that their identifiers have in BiGG, VMH, KEGG or MetaCyc, so a group may be only a fragment of its pathway.

1. Penicillin transport via outer membrane porin
   Penicillin G [extracellular space] <=> Penicillin G [periplasm]
   Genes: ECOLC_RS17950 or ECOLC_RS14330 or ECOLC_RS12200 or ECOLC_RS07685
   MetaNetX MNXR102484

2. 6 aminopenicillanic acid transport via outer membrane porin
   6 Aminopenicillanic acid [extracellular space] <=> 6 Aminopenicillanic acid [periplasm]
   Genes: ECOLC_RS17950 or ECOLC_RS14330 or ECOLC_RS12200 or ECOLC_RS07685
   MetaNetX MNXR95094

Genes: ECOLC_RS17950, ECOLC_RS14330, ECOLC_RS12200, ECOLC_RS07685

Subsystem: penicillin breakdown